MNXR184811: reaction in the MetaNetX namespace

Reaction: Coelenteramides (MNXM1091450) + Apoaequorins (MNXM1101029) + 3 Ca(2+) (MNXM128) = BFP (MNXM1101110)
Not balanced or not checked.
Compounds:
- Coelenteramides (MNXM1091450; seedM:cpd36911), C19H14N3O*3, charge 0, SMILES [*]CC1=NC(C2=CC=C([*])C=C2)=CN=C1NC(=O)CC1=CC=C([*])C=C1
- Apoaequorins (MNXM1101029; seedM:cpd36507)
- Ca(2+) (MNXM128; chebi:29108), Ca, charge 2, SMILES [Ca+2]
- BFP (MNXM1101110; seedM:cpd36891), C19H14Ca3N3O*4, charge 6, SMILES [*]CC1=C(NC(=O)CC2=CC=C([*])C=C2)N=CC(C2=CC=C([*])C=C2)=N1~[*](~[Ca+2])(~[Ca+2])~[Ca+2]

The same reaction in each source database:
- ModelSEED rxn42823: BFP = 3 Ca2+ + Apoaequorins + Coelenteramides
